Target: MNDA
Organism: Homo sapiens
Identifier: P41218
Protein name: Myeloid cell nuclear differentiation antigen

Regulation collected from pathway and interaction resources:
CDK1 (Cyclin-dependent kinase 1) acts on MNDA [HPRD, PhosphoPoint; PMID 16458891]
CDK2 (Cyclin-dependent kinase 2) acts on MNDA [HPRD, PhosphoPoint; PMID 16458891]
FOXP3 (Forkhead box protein P3) regulates transcription of MNDA [HTRIdb; PMID 20554955]
SP1 (Transcription factor Sp1) induces transcription of MNDA [RegNetwork, TRED, TRRUST, DoRothEA confidence A; PMID 8809111]
SPI1 (Transcription factor PU.1) induces transcription of MNDA [ARACNe-GTEx, ENCODE-proximal, PAZAR, RegNetwork, TRED, TRRUST, DoRothEA confidence A; PMID 8809111]

Intercellular roles and location: extracellular, intracellular, receptor